4-(5-benzo(1,3)dioxol-5-yl-4-pyridin-2-yl-1H-imidazol-2-yl)benzamide (part 97 of 119)
Homo sapiens, Comparative Toxicogenomics Database, MeSH C459179

- [NOG protein co-treated with Phenylmercuric Acetate co-treated with dorsomorphin co-treated with 4-(5-benzo(1,3)dioxol-5-yl-4-pyridin-2-yl-1H-imidazol-2-yl)benzamide] results in increased expression of TAC1 mRNA (PMID 27188386)
- [NOG protein co-treated with Phenylmercuric Acetate co-treated with dorsomorphin co-treated with 4-(5-benzo(1,3)dioxol-5-yl-4-pyridin-2-yl-1H-imidazol-2-yl)benzamide] results in increased expression of TACC1 mRNA (PMID 27188386)
- [NOG protein co-treated with Phenylmercuric Acetate co-treated with dorsomorphin co-treated with 4-(5-benzo(1,3)dioxol-5-yl-4-pyridin-2-yl-1H-imidazol-2-yl)benzamide] results in increased expression of TACSTD2 mRNA (PMID 27188386)
- [NOG protein co-treated with Phenylmercuric Acetate co-treated with dorsomorphin co-treated with 4-(5-benzo(1,3)dioxol-5-yl-4-pyridin-2-yl-1H-imidazol-2-yl)benzamide] results in increased expression of TAF13 mRNA (PMID 27188386)
- [NOG protein co-treated with Phenylmercuric Acetate co-treated with dorsomorphin co-treated with 4-(5-benzo(1,3)dioxol-5-yl-4-pyridin-2-yl-1H-imidazol-2-yl)benzamide] results in increased expression of TAGLN2 mRNA (PMID 27188386)
- [NOG protein co-treated with Phenylmercuric Acetate co-treated with dorsomorphin co-treated with 4-(5-benzo(1,3)dioxol-5-yl-4-pyridin-2-yl-1H-imidazol-2-yl)benzamide] results in increased expression of TAGLN mRNA (PMID 27188386)
- [NOG protein co-treated with Phenylmercuric Acetate co-treated with dorsomorphin co-treated with 4-(5-benzo(1,3)dioxol-5-yl-4-pyridin-2-yl-1H-imidazol-2-yl)benzamide] results in increased expression of TANC1 mRNA (PMID 27188386)
- [NOG protein co-treated with Phenylmercuric Acetate co-treated with dorsomorphin co-treated with 4-(5-benzo(1,3)dioxol-5-yl-4-pyridin-2-yl-1H-imidazol-2-yl)benzamide] results in increased expression of TANC2 mRNA (PMID 27188386)
- [NOG protein co-treated with Phenylmercuric Acetate co-treated with dorsomorphin co-treated with 4-(5-benzo(1,3)dioxol-5-yl-4-pyridin-2-yl-1H-imidazol-2-yl)benzamide] results in increased expression of TAOK3 mRNA (PMID 27188386)
- [NOG protein co-treated with Phenylmercuric Acetate co-treated with dorsomorphin co-treated with 4-(5-benzo(1,3)dioxol-5-yl-4-pyridin-2-yl-1H-imidazol-2-yl)benzamide] results in increased expression of TAX1BP3 mRNA (PMID 27188386)
- [NOG protein co-treated with Phenylmercuric Acetate co-treated with dorsomorphin co-treated with 4-(5-benzo(1,3)dioxol-5-yl-4-pyridin-2-yl-1H-imidazol-2-yl)benzamide] results in increased expression of TBC1D2 mRNA (PMID 27188386)
- [NOG protein co-treated with Phenylmercuric Acetate co-treated with dorsomorphin co-treated with 4-(5-benzo(1,3)dioxol-5-yl-4-pyridin-2-yl-1H-imidazol-2-yl)benzamide] results in increased expression of TC2N mRNA (PMID 27188386)
- [NOG protein co-treated with Phenylmercuric Acetate co-treated with dorsomorphin co-treated with 4-(5-benzo(1,3)dioxol-5-yl-4-pyridin-2-yl-1H-imidazol-2-yl)benzamide] results in increased expression of TCAIM mRNA (PMID 27188386)
- [NOG protein co-treated with Phenylmercuric Acetate co-treated with dorsomorphin co-treated with 4-(5-benzo(1,3)dioxol-5-yl-4-pyridin-2-yl-1H-imidazol-2-yl)benzamide] results in increased expression of TCEAL7 mRNA (PMID 27188386)
- [NOG protein co-treated with Phenylmercuric Acetate co-treated with dorsomorphin co-treated with 4-(5-benzo(1,3)dioxol-5-yl-4-pyridin-2-yl-1H-imidazol-2-yl)benzamide] results in increased expression of TCEAL9 mRNA (PMID 27188386)
- [NOG protein co-treated with Phenylmercuric Acetate co-treated with dorsomorphin co-treated with 4-(5-benzo(1,3)dioxol-5-yl-4-pyridin-2-yl-1H-imidazol-2-yl)benzamide] results in increased expression of TCERG1L mRNA (PMID 27188386)
- [NOG protein co-treated with Phenylmercuric Acetate co-treated with dorsomorphin co-treated with 4-(5-benzo(1,3)dioxol-5-yl-4-pyridin-2-yl-1H-imidazol-2-yl)benzamide] results in increased expression of TCIM mRNA (PMID 27188386)
- [NOG protein co-treated with Phenylmercuric Acetate co-treated with dorsomorphin co-treated with 4-(5-benzo(1,3)dioxol-5-yl-4-pyridin-2-yl-1H-imidazol-2-yl)benzamide] results in increased expression of TDRP mRNA (PMID 27188386)
- [NOG protein co-treated with Phenylmercuric Acetate co-treated with dorsomorphin co-treated with 4-(5-benzo(1,3)dioxol-5-yl-4-pyridin-2-yl-1H-imidazol-2-yl)benzamide] results in increased expression of TENM1 mRNA (PMID 27188386)
- [NOG protein co-treated with Phenylmercuric Acetate co-treated with dorsomorphin co-treated with 4-(5-benzo(1,3)dioxol-5-yl-4-pyridin-2-yl-1H-imidazol-2-yl)benzamide] results in increased expression of TENM2 mRNA (PMID 27188386)
- [NOG protein co-treated with Phenylmercuric Acetate co-treated with dorsomorphin co-treated with 4-(5-benzo(1,3)dioxol-5-yl-4-pyridin-2-yl-1H-imidazol-2-yl)benzamide] results in increased expression of TENT5A mRNA (PMID 27188386)
- [NOG protein co-treated with Phenylmercuric Acetate co-treated with dorsomorphin co-treated with 4-(5-benzo(1,3)dioxol-5-yl-4-pyridin-2-yl-1H-imidazol-2-yl)benzamide] results in increased expression of TENT5C mRNA (PMID 27188386)
- [NOG protein co-treated with Phenylmercuric Acetate co-treated with dorsomorphin co-treated with 4-(5-benzo(1,3)dioxol-5-yl-4-pyridin-2-yl-1H-imidazol-2-yl)benzamide] results in increased expression of TES mRNA (PMID 27188386)
- [NOG protein co-treated with Phenylmercuric Acetate co-treated with dorsomorphin co-treated with 4-(5-benzo(1,3)dioxol-5-yl-4-pyridin-2-yl-1H-imidazol-2-yl)benzamide] results in increased expression of TEX264 mRNA (PMID 27188386)
- [NOG protein co-treated with Phenylmercuric Acetate co-treated with dorsomorphin co-treated with 4-(5-benzo(1,3)dioxol-5-yl-4-pyridin-2-yl-1H-imidazol-2-yl)benzamide] results in increased expression of TFAP2A mRNA (PMID 27188386)
- [NOG protein co-treated with Phenylmercuric Acetate co-treated with dorsomorphin co-treated with 4-(5-benzo(1,3)dioxol-5-yl-4-pyridin-2-yl-1H-imidazol-2-yl)benzamide] results in increased expression of TFPI2 mRNA (PMID 27188386)
- [NOG protein co-treated with Phenylmercuric Acetate co-treated with dorsomorphin co-treated with 4-(5-benzo(1,3)dioxol-5-yl-4-pyridin-2-yl-1H-imidazol-2-yl)benzamide] results in increased expression of TFPI mRNA (PMID 27188386)
- [NOG protein co-treated with Phenylmercuric Acetate co-treated with dorsomorphin co-treated with 4-(5-benzo(1,3)dioxol-5-yl-4-pyridin-2-yl-1H-imidazol-2-yl)benzamide] results in increased expression of TGFB1I1 mRNA (PMID 27188386)
- [NOG protein co-treated with Phenylmercuric Acetate co-treated with dorsomorphin co-treated with 4-(5-benzo(1,3)dioxol-5-yl-4-pyridin-2-yl-1H-imidazol-2-yl)benzamide] results in increased expression of TGFB2 mRNA (PMID 27188386)
- [NOG protein co-treated with Phenylmercuric Acetate co-treated with dorsomorphin co-treated with 4-(5-benzo(1,3)dioxol-5-yl-4-pyridin-2-yl-1H-imidazol-2-yl)benzamide] results in increased expression of THBD mRNA (PMID 27188386)
- [NOG protein co-treated with Phenylmercuric Acetate co-treated with dorsomorphin co-treated with 4-(5-benzo(1,3)dioxol-5-yl-4-pyridin-2-yl-1H-imidazol-2-yl)benzamide] results in increased expression of THBS1 mRNA (PMID 27188386)
- [NOG protein co-treated with Phenylmercuric Acetate co-treated with dorsomorphin co-treated with 4-(5-benzo(1,3)dioxol-5-yl-4-pyridin-2-yl-1H-imidazol-2-yl)benzamide] results in increased expression of THBS2 mRNA (PMID 27188386)
- [NOG protein co-treated with Phenylmercuric Acetate co-treated with dorsomorphin co-treated with 4-(5-benzo(1,3)dioxol-5-yl-4-pyridin-2-yl-1H-imidazol-2-yl)benzamide] results in increased expression of THRB mRNA (PMID 27188386)
- [NOG protein co-treated with Phenylmercuric Acetate co-treated with dorsomorphin co-treated with 4-(5-benzo(1,3)dioxol-5-yl-4-pyridin-2-yl-1H-imidazol-2-yl)benzamide] results in increased expression of THSD7A mRNA (PMID 27188386)
- [NOG protein co-treated with Phenylmercuric Acetate co-treated with dorsomorphin co-treated with 4-(5-benzo(1,3)dioxol-5-yl-4-pyridin-2-yl-1H-imidazol-2-yl)benzamide] results in increased expression of THUMPD3 mRNA (PMID 27188386)
- [NOG protein co-treated with Phenylmercuric Acetate co-treated with dorsomorphin co-treated with 4-(5-benzo(1,3)dioxol-5-yl-4-pyridin-2-yl-1H-imidazol-2-yl)benzamide] results in increased expression of TIFA mRNA (PMID 27188386)
- [NOG protein co-treated with Phenylmercuric Acetate co-treated with dorsomorphin co-treated with 4-(5-benzo(1,3)dioxol-5-yl-4-pyridin-2-yl-1H-imidazol-2-yl)benzamide] results in increased expression of TIGAR mRNA (PMID 27188386)
- [NOG protein co-treated with Phenylmercuric Acetate co-treated with dorsomorphin co-treated with 4-(5-benzo(1,3)dioxol-5-yl-4-pyridin-2-yl-1H-imidazol-2-yl)benzamide] results in increased expression of TIMP2 mRNA (PMID 27188386)
- [NOG protein co-treated with Phenylmercuric Acetate co-treated with dorsomorphin co-treated with 4-(5-benzo(1,3)dioxol-5-yl-4-pyridin-2-yl-1H-imidazol-2-yl)benzamide] results in increased expression of TIMP3 mRNA (PMID 27188386)
- [NOG protein co-treated with Phenylmercuric Acetate co-treated with dorsomorphin co-treated with 4-(5-benzo(1,3)dioxol-5-yl-4-pyridin-2-yl-1H-imidazol-2-yl)benzamide] results in increased expression of TJP2 mRNA (PMID 27188386)
- [NOG protein co-treated with Phenylmercuric Acetate co-treated with dorsomorphin co-treated with 4-(5-benzo(1,3)dioxol-5-yl-4-pyridin-2-yl-1H-imidazol-2-yl)benzamide] results in increased expression of TKT mRNA (PMID 27188386)
- [NOG protein co-treated with Phenylmercuric Acetate co-treated with dorsomorphin co-treated with 4-(5-benzo(1,3)dioxol-5-yl-4-pyridin-2-yl-1H-imidazol-2-yl)benzamide] results in increased expression of TLR3 mRNA (PMID 27188386)
- [NOG protein co-treated with Phenylmercuric Acetate co-treated with dorsomorphin co-treated with 4-(5-benzo(1,3)dioxol-5-yl-4-pyridin-2-yl-1H-imidazol-2-yl)benzamide] results in increased expression of TLR4 mRNA (PMID 27188386)
- [NOG protein co-treated with Phenylmercuric Acetate co-treated with dorsomorphin co-treated with 4-(5-benzo(1,3)dioxol-5-yl-4-pyridin-2-yl-1H-imidazol-2-yl)benzamide] results in increased expression of TM4SF18 mRNA (PMID 27188386)
- [NOG protein co-treated with Phenylmercuric Acetate co-treated with dorsomorphin co-treated with 4-(5-benzo(1,3)dioxol-5-yl-4-pyridin-2-yl-1H-imidazol-2-yl)benzamide] results in increased expression of TM4SF1 mRNA (PMID 27188386)
- [NOG protein co-treated with Phenylmercuric Acetate co-treated with dorsomorphin co-treated with 4-(5-benzo(1,3)dioxol-5-yl-4-pyridin-2-yl-1H-imidazol-2-yl)benzamide] results in increased expression of TM7SF3 mRNA (PMID 27188386)
- [NOG protein co-treated with Phenylmercuric Acetate co-treated with dorsomorphin co-treated with 4-(5-benzo(1,3)dioxol-5-yl-4-pyridin-2-yl-1H-imidazol-2-yl)benzamide] results in increased expression of TMBIM6 mRNA (PMID 27188386)
- [NOG protein co-treated with Phenylmercuric Acetate co-treated with dorsomorphin co-treated with 4-(5-benzo(1,3)dioxol-5-yl-4-pyridin-2-yl-1H-imidazol-2-yl)benzamide] results in increased expression of TMC5 mRNA (PMID 27188386)
- [NOG protein co-treated with Phenylmercuric Acetate co-treated with dorsomorphin co-treated with 4-(5-benzo(1,3)dioxol-5-yl-4-pyridin-2-yl-1H-imidazol-2-yl)benzamide] results in increased expression of TMC6 mRNA (PMID 27188386)
- [NOG protein co-treated with Phenylmercuric Acetate co-treated with dorsomorphin co-treated with 4-(5-benzo(1,3)dioxol-5-yl-4-pyridin-2-yl-1H-imidazol-2-yl)benzamide] results in increased expression of TMED5 mRNA (PMID 27188386)
- [NOG protein co-treated with Phenylmercuric Acetate co-treated with dorsomorphin co-treated with 4-(5-benzo(1,3)dioxol-5-yl-4-pyridin-2-yl-1H-imidazol-2-yl)benzamide] results in increased expression of TMEFF2 mRNA (PMID 27188386)
- [NOG protein co-treated with Phenylmercuric Acetate co-treated with dorsomorphin co-treated with 4-(5-benzo(1,3)dioxol-5-yl-4-pyridin-2-yl-1H-imidazol-2-yl)benzamide] results in increased expression of TMEM117 mRNA (PMID 27188386)
- [NOG protein co-treated with Phenylmercuric Acetate co-treated with dorsomorphin co-treated with 4-(5-benzo(1,3)dioxol-5-yl-4-pyridin-2-yl-1H-imidazol-2-yl)benzamide] results in increased expression of TMEM120A mRNA (PMID 27188386)
- [NOG protein co-treated with Phenylmercuric Acetate co-treated with dorsomorphin co-treated with 4-(5-benzo(1,3)dioxol-5-yl-4-pyridin-2-yl-1H-imidazol-2-yl)benzamide] results in increased expression of TMEM132B mRNA (PMID 27188386)
- [NOG protein co-treated with Phenylmercuric Acetate co-treated with dorsomorphin co-treated with 4-(5-benzo(1,3)dioxol-5-yl-4-pyridin-2-yl-1H-imidazol-2-yl)benzamide] results in increased expression of TMEM144 mRNA (PMID 27188386)
- [NOG protein co-treated with Phenylmercuric Acetate co-treated with dorsomorphin co-treated with 4-(5-benzo(1,3)dioxol-5-yl-4-pyridin-2-yl-1H-imidazol-2-yl)benzamide] results in increased expression of TMEM154 mRNA (PMID 27188386)
- [NOG protein co-treated with Phenylmercuric Acetate co-treated with dorsomorphin co-treated with 4-(5-benzo(1,3)dioxol-5-yl-4-pyridin-2-yl-1H-imidazol-2-yl)benzamide] results in increased expression of TMEM200C mRNA (PMID 27188386)
- [NOG protein co-treated with Phenylmercuric Acetate co-treated with dorsomorphin co-treated with 4-(5-benzo(1,3)dioxol-5-yl-4-pyridin-2-yl-1H-imidazol-2-yl)benzamide] results in increased expression of TMEM30B mRNA (PMID 27188386)
- [NOG protein co-treated with Phenylmercuric Acetate co-treated with dorsomorphin co-treated with 4-(5-benzo(1,3)dioxol-5-yl-4-pyridin-2-yl-1H-imidazol-2-yl)benzamide] results in increased expression of TMEM40 mRNA (PMID 27188386)
- [NOG protein co-treated with Phenylmercuric Acetate co-treated with dorsomorphin co-treated with 4-(5-benzo(1,3)dioxol-5-yl-4-pyridin-2-yl-1H-imidazol-2-yl)benzamide] results in increased expression of TMEM71 mRNA (PMID 27188386)
- [NOG protein co-treated with Phenylmercuric Acetate co-treated with dorsomorphin co-treated with 4-(5-benzo(1,3)dioxol-5-yl-4-pyridin-2-yl-1H-imidazol-2-yl)benzamide] results in increased expression of TMOD2 mRNA (PMID 27188386)
- [NOG protein co-treated with Phenylmercuric Acetate co-treated with dorsomorphin co-treated with 4-(5-benzo(1,3)dioxol-5-yl-4-pyridin-2-yl-1H-imidazol-2-yl)benzamide] results in increased expression of TMOD3 mRNA (PMID 27188386)
- [NOG protein co-treated with Phenylmercuric Acetate co-treated with dorsomorphin co-treated with 4-(5-benzo(1,3)dioxol-5-yl-4-pyridin-2-yl-1H-imidazol-2-yl)benzamide] results in increased expression of TMPRSS2 mRNA (PMID 27188386)
- [NOG protein co-treated with Phenylmercuric Acetate co-treated with dorsomorphin co-treated with 4-(5-benzo(1,3)dioxol-5-yl-4-pyridin-2-yl-1H-imidazol-2-yl)benzamide] results in increased expression of TMT1A mRNA (PMID 27188386)
- [NOG protein co-treated with Phenylmercuric Acetate co-treated with dorsomorphin co-treated with 4-(5-benzo(1,3)dioxol-5-yl-4-pyridin-2-yl-1H-imidazol-2-yl)benzamide] results in increased expression of TMTC3 mRNA (PMID 27188386)
- [NOG protein co-treated with Phenylmercuric Acetate co-treated with dorsomorphin co-treated with 4-(5-benzo(1,3)dioxol-5-yl-4-pyridin-2-yl-1H-imidazol-2-yl)benzamide] results in increased expression of TNFAIP2 mRNA (PMID 27188386)
- [NOG protein co-treated with Phenylmercuric Acetate co-treated with dorsomorphin co-treated with 4-(5-benzo(1,3)dioxol-5-yl-4-pyridin-2-yl-1H-imidazol-2-yl)benzamide] results in increased expression of TNFAIP6 mRNA (PMID 27188386)
- [NOG protein co-treated with Phenylmercuric Acetate co-treated with dorsomorphin co-treated with 4-(5-benzo(1,3)dioxol-5-yl-4-pyridin-2-yl-1H-imidazol-2-yl)benzamide] results in increased expression of TNFRSF10A mRNA (PMID 27188386)
- [NOG protein co-treated with Phenylmercuric Acetate co-treated with dorsomorphin co-treated with 4-(5-benzo(1,3)dioxol-5-yl-4-pyridin-2-yl-1H-imidazol-2-yl)benzamide] results in increased expression of TNFRSF10B mRNA (PMID 27188386)
- [NOG protein co-treated with Phenylmercuric Acetate co-treated with dorsomorphin co-treated with 4-(5-benzo(1,3)dioxol-5-yl-4-pyridin-2-yl-1H-imidazol-2-yl)benzamide] results in increased expression of TNFRSF10C mRNA (PMID 27188386)
- [NOG protein co-treated with Phenylmercuric Acetate co-treated with dorsomorphin co-treated with 4-(5-benzo(1,3)dioxol-5-yl-4-pyridin-2-yl-1H-imidazol-2-yl)benzamide] results in increased expression of TNFRSF10D mRNA (PMID 27188386)
- [NOG protein co-treated with Phenylmercuric Acetate co-treated with dorsomorphin co-treated with 4-(5-benzo(1,3)dioxol-5-yl-4-pyridin-2-yl-1H-imidazol-2-yl)benzamide] results in increased expression of TNFRSF11B mRNA (PMID 27188386)
- [NOG protein co-treated with Phenylmercuric Acetate co-treated with dorsomorphin co-treated with 4-(5-benzo(1,3)dioxol-5-yl-4-pyridin-2-yl-1H-imidazol-2-yl)benzamide] results in increased expression of TNFRSF12A mRNA (PMID 27188386)
- [NOG protein co-treated with Phenylmercuric Acetate co-treated with dorsomorphin co-treated with 4-(5-benzo(1,3)dioxol-5-yl-4-pyridin-2-yl-1H-imidazol-2-yl)benzamide] results in increased expression of TNFRSF21 mRNA (PMID 27188386)
- [NOG protein co-treated with Phenylmercuric Acetate co-treated with dorsomorphin co-treated with 4-(5-benzo(1,3)dioxol-5-yl-4-pyridin-2-yl-1H-imidazol-2-yl)benzamide] results in increased expression of TNFSF15 mRNA (PMID 27188386)
- [NOG protein co-treated with Phenylmercuric Acetate co-treated with dorsomorphin co-treated with 4-(5-benzo(1,3)dioxol-5-yl-4-pyridin-2-yl-1H-imidazol-2-yl)benzamide] results in increased expression of TNFSF9 mRNA (PMID 27188386)
- [NOG protein co-treated with Phenylmercuric Acetate co-treated with dorsomorphin co-treated with 4-(5-benzo(1,3)dioxol-5-yl-4-pyridin-2-yl-1H-imidazol-2-yl)benzamide] results in increased expression of TNIK mRNA (PMID 27188386)
- [NOG protein co-treated with Phenylmercuric Acetate co-treated with dorsomorphin co-treated with 4-(5-benzo(1,3)dioxol-5-yl-4-pyridin-2-yl-1H-imidazol-2-yl)benzamide] results in increased expression of TNNT2 mRNA (PMID 27188386)
- [NOG protein co-treated with Phenylmercuric Acetate co-treated with dorsomorphin co-treated with 4-(5-benzo(1,3)dioxol-5-yl-4-pyridin-2-yl-1H-imidazol-2-yl)benzamide] results in increased expression of TNPO1 mRNA (PMID 27188386)
- [NOG protein co-treated with Phenylmercuric Acetate co-treated with dorsomorphin co-treated with 4-(5-benzo(1,3)dioxol-5-yl-4-pyridin-2-yl-1H-imidazol-2-yl)benzamide] results in increased expression of TOX4 mRNA (PMID 27188386)
- [NOG protein co-treated with Phenylmercuric Acetate co-treated with dorsomorphin co-treated with 4-(5-benzo(1,3)dioxol-5-yl-4-pyridin-2-yl-1H-imidazol-2-yl)benzamide] results in increased expression of TP53I3 mRNA (PMID 27188386)
- [NOG protein co-treated with Phenylmercuric Acetate co-treated with dorsomorphin co-treated with 4-(5-benzo(1,3)dioxol-5-yl-4-pyridin-2-yl-1H-imidazol-2-yl)benzamide] results in increased expression of TP53TG1 mRNA (PMID 27188386)
- [NOG protein co-treated with Phenylmercuric Acetate co-treated with dorsomorphin co-treated with 4-(5-benzo(1,3)dioxol-5-yl-4-pyridin-2-yl-1H-imidazol-2-yl)benzamide] results in increased expression of TP63 mRNA (PMID 27188386)
- [NOG protein co-treated with Phenylmercuric Acetate co-treated with dorsomorphin co-treated with 4-(5-benzo(1,3)dioxol-5-yl-4-pyridin-2-yl-1H-imidazol-2-yl)benzamide] results in increased expression of TPCN2 mRNA (PMID 27188386)
- [NOG protein co-treated with Phenylmercuric Acetate co-treated with dorsomorphin co-treated with 4-(5-benzo(1,3)dioxol-5-yl-4-pyridin-2-yl-1H-imidazol-2-yl)benzamide] results in increased expression of TPD52L1 mRNA (PMID 27188386)
- [NOG protein co-treated with Phenylmercuric Acetate co-treated with dorsomorphin co-treated with 4-(5-benzo(1,3)dioxol-5-yl-4-pyridin-2-yl-1H-imidazol-2-yl)benzamide] results in increased expression of TPK1 mRNA (PMID 27188386)
- [NOG protein co-treated with Phenylmercuric Acetate co-treated with dorsomorphin co-treated with 4-(5-benzo(1,3)dioxol-5-yl-4-pyridin-2-yl-1H-imidazol-2-yl)benzamide] results in increased expression of TPM1 mRNA (PMID 27188386)
- [NOG protein co-treated with Phenylmercuric Acetate co-treated with dorsomorphin co-treated with 4-(5-benzo(1,3)dioxol-5-yl-4-pyridin-2-yl-1H-imidazol-2-yl)benzamide] results in increased expression of TPP1 mRNA (PMID 27188386)
- [NOG protein co-treated with Phenylmercuric Acetate co-treated with dorsomorphin co-treated with 4-(5-benzo(1,3)dioxol-5-yl-4-pyridin-2-yl-1H-imidazol-2-yl)benzamide] results in increased expression of TRADD mRNA (PMID 27188386)
- [NOG protein co-treated with Phenylmercuric Acetate co-treated with dorsomorphin co-treated with 4-(5-benzo(1,3)dioxol-5-yl-4-pyridin-2-yl-1H-imidazol-2-yl)benzamide] results in increased expression of TRAK2 mRNA (PMID 27188386)
- [NOG protein co-treated with Phenylmercuric Acetate co-treated with dorsomorphin co-treated with 4-(5-benzo(1,3)dioxol-5-yl-4-pyridin-2-yl-1H-imidazol-2-yl)benzamide] results in increased expression of TRAM2 mRNA (PMID 27188386)
- [NOG protein co-treated with Phenylmercuric Acetate co-treated with dorsomorphin co-treated with 4-(5-benzo(1,3)dioxol-5-yl-4-pyridin-2-yl-1H-imidazol-2-yl)benzamide] results in increased expression of TRBC1 mRNA (PMID 27188386)
- [NOG protein co-treated with Phenylmercuric Acetate co-treated with dorsomorphin co-treated with 4-(5-benzo(1,3)dioxol-5-yl-4-pyridin-2-yl-1H-imidazol-2-yl)benzamide] results in increased expression of TRHDE mRNA (PMID 27188386)
- [NOG protein co-treated with Phenylmercuric Acetate co-treated with dorsomorphin co-treated with 4-(5-benzo(1,3)dioxol-5-yl-4-pyridin-2-yl-1H-imidazol-2-yl)benzamide] results in increased expression of TRIB3 mRNA (PMID 27188386)
- [NOG protein co-treated with Phenylmercuric Acetate co-treated with dorsomorphin co-treated with 4-(5-benzo(1,3)dioxol-5-yl-4-pyridin-2-yl-1H-imidazol-2-yl)benzamide] results in increased expression of TRIM38 mRNA (PMID 27188386)
- [NOG protein co-treated with Phenylmercuric Acetate co-treated with dorsomorphin co-treated with 4-(5-benzo(1,3)dioxol-5-yl-4-pyridin-2-yl-1H-imidazol-2-yl)benzamide] results in increased expression of TRIM5 mRNA (PMID 27188386)
- [NOG protein co-treated with Phenylmercuric Acetate co-treated with dorsomorphin co-treated with 4-(5-benzo(1,3)dioxol-5-yl-4-pyridin-2-yl-1H-imidazol-2-yl)benzamide] results in increased expression of TRIM62 mRNA (PMID 27188386)
- [NOG protein co-treated with Phenylmercuric Acetate co-treated with dorsomorphin co-treated with 4-(5-benzo(1,3)dioxol-5-yl-4-pyridin-2-yl-1H-imidazol-2-yl)benzamide] results in increased expression of TRIM69 mRNA (PMID 27188386)
- [NOG protein co-treated with Phenylmercuric Acetate co-treated with dorsomorphin co-treated with 4-(5-benzo(1,3)dioxol-5-yl-4-pyridin-2-yl-1H-imidazol-2-yl)benzamide] results in increased expression of TRIM6 mRNA (PMID 27188386)
- [NOG protein co-treated with Phenylmercuric Acetate co-treated with dorsomorphin co-treated with 4-(5-benzo(1,3)dioxol-5-yl-4-pyridin-2-yl-1H-imidazol-2-yl)benzamide] results in increased expression of TRIML2 mRNA (PMID 27188386)
- [NOG protein co-treated with Phenylmercuric Acetate co-treated with dorsomorphin co-treated with 4-(5-benzo(1,3)dioxol-5-yl-4-pyridin-2-yl-1H-imidazol-2-yl)benzamide] results in increased expression of TRIO mRNA (PMID 27188386)
- [NOG protein co-treated with Phenylmercuric Acetate co-treated with dorsomorphin co-treated with 4-(5-benzo(1,3)dioxol-5-yl-4-pyridin-2-yl-1H-imidazol-2-yl)benzamide] results in increased expression of TRIP6 mRNA (PMID 27188386)
- [NOG protein co-treated with Phenylmercuric Acetate co-treated with dorsomorphin co-treated with 4-(5-benzo(1,3)dioxol-5-yl-4-pyridin-2-yl-1H-imidazol-2-yl)benzamide] results in increased expression of TRMO mRNA (PMID 27188386)
- [NOG protein co-treated with Phenylmercuric Acetate co-treated with dorsomorphin co-treated with 4-(5-benzo(1,3)dioxol-5-yl-4-pyridin-2-yl-1H-imidazol-2-yl)benzamide] results in increased expression of TRNP1 mRNA (PMID 27188386)
- [NOG protein co-treated with Phenylmercuric Acetate co-treated with dorsomorphin co-treated with 4-(5-benzo(1,3)dioxol-5-yl-4-pyridin-2-yl-1H-imidazol-2-yl)benzamide] results in increased expression of TRPS1 mRNA (PMID 27188386)
- [NOG protein co-treated with Phenylmercuric Acetate co-treated with dorsomorphin co-treated with 4-(5-benzo(1,3)dioxol-5-yl-4-pyridin-2-yl-1H-imidazol-2-yl)benzamide] results in increased expression of TSC22D2 mRNA (PMID 27188386)
- [NOG protein co-treated with Phenylmercuric Acetate co-treated with dorsomorphin co-treated with 4-(5-benzo(1,3)dioxol-5-yl-4-pyridin-2-yl-1H-imidazol-2-yl)benzamide] results in increased expression of TSHZ1 mRNA (PMID 27188386)
- [NOG protein co-treated with Phenylmercuric Acetate co-treated with dorsomorphin co-treated with 4-(5-benzo(1,3)dioxol-5-yl-4-pyridin-2-yl-1H-imidazol-2-yl)benzamide] results in increased expression of TSLP mRNA (PMID 27188386)
- [NOG protein co-treated with Phenylmercuric Acetate co-treated with dorsomorphin co-treated with 4-(5-benzo(1,3)dioxol-5-yl-4-pyridin-2-yl-1H-imidazol-2-yl)benzamide] results in increased expression of TSPAN4 mRNA (PMID 27188386)
- [NOG protein co-treated with Phenylmercuric Acetate co-treated with dorsomorphin co-treated with 4-(5-benzo(1,3)dioxol-5-yl-4-pyridin-2-yl-1H-imidazol-2-yl)benzamide] results in increased expression of TTC5 mRNA (PMID 27188386)
- [NOG protein co-treated with Phenylmercuric Acetate co-treated with dorsomorphin co-treated with 4-(5-benzo(1,3)dioxol-5-yl-4-pyridin-2-yl-1H-imidazol-2-yl)benzamide] results in increased expression of TTC9 mRNA (PMID 27188386)
- [NOG protein co-treated with Phenylmercuric Acetate co-treated with dorsomorphin co-treated with 4-(5-benzo(1,3)dioxol-5-yl-4-pyridin-2-yl-1H-imidazol-2-yl)benzamide] results in increased expression of TTR mRNA (PMID 27188386)
- [NOG protein co-treated with Phenylmercuric Acetate co-treated with dorsomorphin co-treated with 4-(5-benzo(1,3)dioxol-5-yl-4-pyridin-2-yl-1H-imidazol-2-yl)benzamide] results in increased expression of TUBB2A mRNA (PMID 27188386)
- [NOG protein co-treated with Phenylmercuric Acetate co-treated with dorsomorphin co-treated with 4-(5-benzo(1,3)dioxol-5-yl-4-pyridin-2-yl-1H-imidazol-2-yl)benzamide] results in increased expression of TUBB6 mRNA (PMID 27188386)
- [NOG protein co-treated with Phenylmercuric Acetate co-treated with dorsomorphin co-treated with 4-(5-benzo(1,3)dioxol-5-yl-4-pyridin-2-yl-1H-imidazol-2-yl)benzamide] results in increased expression of TWIST1 mRNA (PMID 27188386)
- [NOG protein co-treated with Phenylmercuric Acetate co-treated with dorsomorphin co-treated with 4-(5-benzo(1,3)dioxol-5-yl-4-pyridin-2-yl-1H-imidazol-2-yl)benzamide] results in increased expression of TXN mRNA (PMID 27188386)
- [NOG protein co-treated with Phenylmercuric Acetate co-treated with dorsomorphin co-treated with 4-(5-benzo(1,3)dioxol-5-yl-4-pyridin-2-yl-1H-imidazol-2-yl)benzamide] results in increased expression of TXNRD1 mRNA (PMID 27188386)
- [NOG protein co-treated with Phenylmercuric Acetate co-treated with dorsomorphin co-treated with 4-(5-benzo(1,3)dioxol-5-yl-4-pyridin-2-yl-1H-imidazol-2-yl)benzamide] results in increased expression of UBE2Q2 mRNA (PMID 27188386)
- [NOG protein co-treated with Phenylmercuric Acetate co-treated with dorsomorphin co-treated with 4-(5-benzo(1,3)dioxol-5-yl-4-pyridin-2-yl-1H-imidazol-2-yl)benzamide] results in increased expression of UCHL1 mRNA (PMID 27188386)
- [NOG protein co-treated with Phenylmercuric Acetate co-treated with dorsomorphin co-treated with 4-(5-benzo(1,3)dioxol-5-yl-4-pyridin-2-yl-1H-imidazol-2-yl)benzamide] results in increased expression of UCHL3 mRNA (PMID 27188386)
- [NOG protein co-treated with Phenylmercuric Acetate co-treated with dorsomorphin co-treated with 4-(5-benzo(1,3)dioxol-5-yl-4-pyridin-2-yl-1H-imidazol-2-yl)benzamide] results in increased expression of UFD1 mRNA (PMID 27188386)
- [NOG protein co-treated with Phenylmercuric Acetate co-treated with dorsomorphin co-treated with 4-(5-benzo(1,3)dioxol-5-yl-4-pyridin-2-yl-1H-imidazol-2-yl)benzamide] results in increased expression of UFM1 mRNA (PMID 27188386)
- [NOG protein co-treated with Phenylmercuric Acetate co-treated with dorsomorphin co-treated with 4-(5-benzo(1,3)dioxol-5-yl-4-pyridin-2-yl-1H-imidazol-2-yl)benzamide] results in increased expression of UGCG mRNA (PMID 27188386)
- [NOG protein co-treated with Phenylmercuric Acetate co-treated with dorsomorphin co-treated with 4-(5-benzo(1,3)dioxol-5-yl-4-pyridin-2-yl-1H-imidazol-2-yl)benzamide] results in increased expression of UNC5C mRNA (PMID 27188386)
- [NOG protein co-treated with Phenylmercuric Acetate co-treated with dorsomorphin co-treated with 4-(5-benzo(1,3)dioxol-5-yl-4-pyridin-2-yl-1H-imidazol-2-yl)benzamide] results in increased expression of UNC93A mRNA (PMID 27188386)
- [NOG protein co-treated with Phenylmercuric Acetate co-treated with dorsomorphin co-treated with 4-(5-benzo(1,3)dioxol-5-yl-4-pyridin-2-yl-1H-imidazol-2-yl)benzamide] results in increased expression of UNKL mRNA (PMID 27188386)
- [NOG protein co-treated with Phenylmercuric Acetate co-treated with dorsomorphin co-treated with 4-(5-benzo(1,3)dioxol-5-yl-4-pyridin-2-yl-1H-imidazol-2-yl)benzamide] results in increased expression of USP15 mRNA (PMID 27188386)
- [NOG protein co-treated with Phenylmercuric Acetate co-treated with dorsomorphin co-treated with 4-(5-benzo(1,3)dioxol-5-yl-4-pyridin-2-yl-1H-imidazol-2-yl)benzamide] results in increased expression of USP25 mRNA (PMID 27188386)
- [NOG protein co-treated with Phenylmercuric Acetate co-treated with dorsomorphin co-treated with 4-(5-benzo(1,3)dioxol-5-yl-4-pyridin-2-yl-1H-imidazol-2-yl)benzamide] results in increased expression of USP28 mRNA (PMID 27188386)
